References for The 6-7 TMS TRAM-LAG (TRAM-LAG) Family (TC 9.B.311)
============================================================

Chen, Q., B. Denard, C.E. Lee, S. Han, J.S. Ye, and J. Ye. (2016). Inverting the Topology of a Transmembrane Protein by Regulating the Translocation of the First Transmembrane Helix. Mol. Cell 63: 567-578.
Klein, M.C., M. Lerner, D. Nguyen, S. Pfeffer, J. Dudek, F. Förster, V. Helms, S. Lang, and R. Zimmermann. (2020). TRAM1 protein may support ER protein import by modulating the phospholipid bilayer near the lateral gate of the Sec61-channel. Channels (Austin) 14: 28-44.
Stefanovic, B., L. Stefanovic, B. Schnabl, R. Bataller, and D.A. Brenner. (2004). TRAM2 protein interacts with endoplasmic reticulum Ca2+ pump Serca2b and is necessary for collagen type I synthesis. Mol. Cell Biol. 24: 1758-1768.
Wang, H., A.P. Pang, W. Wang, B. Li, C. Li, F.G. Wu, and F. Lin. (2022). Discovery of ER-localized sugar transporters for cellulase production with lac1 being essential. Biotechnol Biofuels Bioprod 15: 132.
Zimmerli, C.E., M. Allegretti, V. Rantos, S.K. Goetz, A. Obarska-Kosinska, I. Zagoriy, A. Halavatyi, G. Hummer, J. Mahamid, J. Kosinski, and M. Beck. (2021). Nuclear pores dilate and constrict in cellulo. Science 374: eabd9776.